PathWhiz reactions with no enzyme recorded

DG(10:0/16:0/0:0) + MG(14:1(9Z)/0:0/0:0) => TG(10:0/14:1(9Z)/16:0)
DG(10:0/15:1(9Z)/0:0) + MG(15:0/0:0/0:0) => TG(10:0/15:0/15:1(9Z))
DG(12:0/16:1(9Z)/0:0) + MG(12:0/0:0/0:0) => TG(12:0/12:0/16:1(9Z))
DG(12:0/14:1(9Z)/0:0) + MG(14:0/0:0/0:0) => TG(12:0/14:0/14:1(9Z))
DG(10:0/16:1(9Z)/0:0) + MG(14:1(9Z)/0:0/0:0) => TG(10:0/14:1(9Z)/16:1(9Z))
DG(10:0/15:1(9Z)/0:0) + MG(16:0/0:0/0:0) => TG(10:0/15:1(9Z)/15:1(9Z))
DG(12:0/14:1(9Z)/0:0) + MG(14:1(9Z)/0:0/0:0) => TG(12:0/14:1(9Z)/14:1(9Z))
DG(10:0/22:0/0:0) + MG(10:0/0:0/0:0) => TG(10:0/10:0/22:0)
DG(10:0/20:0/0:0) + MG(12:0/0:0/0:0) => TG(10:0/12:0/20:0)
DG(10:0/18:0/0:0) + MG(14:0/0:0/0:0) => TG(10:0/14:0/18:0)
DG(10:0/16:0/0:0) + MG(16:0/0:0/0:0) => TG(10:0/16:0/16:0)
DG(12:0/18:0/0:0) + MG(12:0/0:0/0:0) => TG(12:0/12:0/18:0)
DG(12:0/16:0/0:0) + MG(14:0/0:0/0:0) => TG(12:0/14:0/16:0)
DG(12:0/15:0/0:0) + MG(15:0/0:0/0:0) => TG(12:0/15:0/15:0)
DG(14:0/14:0/0:0) + MG(14:0/0:0/0:0) => TG(14:0/14:0/14:0)
DG(16:0/16:0/0:0) + MG(10:0/0:0/0:0) => TG(10:0/10:0/22:1(13Z))
DG(10:0/20:1(13Z)/0:0) + MG(12:0/0:0/0:0) => TG(10:0/12:0/20:1(13Z))
DG(10:0/18:1(9Z)/0:0) + MG(14:0/0:0/0:0) => TG(10:0/14:0/18:1(9Z))
DG(10:0/18:0/0:0) + MG(14:1(9Z)/0:0/0:0) => TG(10:0/14:1(9Z)/18:0)
DG(10:0/16:1(9Z)/0:0) + MG(16:0/0:0/0:0) => TG(10:0/16:0/16:1(9Z))
DG(12:0/18:1(9Z)/0:0) + MG(12:0/0:0/0:0) => TG(12:0/12:0/18:1(9Z))
DG(12:0/16:1(9Z)/0:0) + MG(14:0/0:0/0:0) => TG(12:0/14:0/16:1(9Z))
DG(12:0/16:0/0:0) + MG(14:1(9Z)/0:0/0:0) => TG(12:0/14:1(9Z)/16:0)
DG(12:0/15:1(9Z)/0:0) + MG(15:0/0:0/0:0) => TG(12:0/15:0/15:1(9Z))
DG(10:0/10:0/0:0) + MG(22:1(13Z)/0:0/0:0) => TG(10:0/10:0/22:1(13Z))
DG(14:0/14:1(9Z)/0:0) + MG(14:0/0:0/0:0) => TG(14:0/14:0/14:1(9Z))
DG(10:0/18:1(9Z)/0:0) + MG(14:1(9Z)/0:0/0:0) => TG(10:0/14:1(9Z)/18:1(9Z))
DG(10:0/16:1(9Z)/0:0) + MG(16:1(9Z)/0:0/0:0) => TG(10:0/16:1(9Z)/16:1(9Z))
DG(12:0/16:1(9Z)/0:0) + MG(14:1(9Z)/0:0/0:0) => TG(12:0/14:1(9Z)/16:1(9Z))
DG(12:0/15:1(9Z)/0:0) + MG(16:0/0:0/0:0) => TG(12:0/15:1(9Z)/15:1(9Z))
DG(14:0/14:1(9Z)/0:0) + MG(14:1(9Z)/0:0/0:0) => TG(14:0/14:1(9Z)/14:1(9Z))
DG(14:1(9Z)/14:1(9Z)/0:0) + MG(14:1(9Z)/0:0/0:0) => TG(14:1(9Z)/14:1(9Z)/14:1(9Z))
DG(10:0/18:0/0:0) + MG(15:0/0:0/0:0) => TG(10:0/15:0/18:0)
DG(12:0/16:0/0:0) + MG(15:0/0:0/0:0) => TG(12:0/15:0/16:0)
DG(14:0/15:0/0:0) + MG(14:0/0:0/0:0) => TG(14:0/14:0/15:0)
DG(10:0/23:1(9Z)/0:0) + MG(10:0/0:0/0:0) => TG(10:0/10:0/23:1(9Z))
DG(10:0/18:1(9Z)/0:0) + MG(15:0/0:0/0:0) => TG(10:0/15:0/18:1(9Z))
DG(10:0/15:1(9Z)/0:0) + MG(18:0/0:0/0:0) => TG(10:0/15:1(9Z)/18:0)
DG(12:0/16:1(9Z)/0:0) + MG(15:0/0:0/0:0) => TG(12:0/15:0/16:1(9Z))
DG(12:0/15:1(9Z)/0:0) + MG(16:0/0:0/0:0) => TG(12:0/15:1(9Z)/16:0)
DG(14:0/15:1(9Z)/0:0) + MG(14:0/0:0/0:0) => TG(14:0/14:0/15:1(9Z))
DG(14:0/15:0/0:0) + MG(14:1(9Z)/0:0/0:0) => TG(14:0/14:1(9Z)/15:0)
DG(10:0/15:1(9Z)/0:0) + MG(18:1(9Z)/0:0/0:0) => TG(10:0/15:1(9Z)/18:1(9Z))
DG(12:0/15:1(9Z)/0:0) + MG(16:1(9Z)/0:0/0:0) => TG(12:0/15:1(9Z)/16:1(9Z))
DG(14:0/15:1(9Z)/0:0) + MG(14:1(9Z)/0:0/0:0) => TG(14:0/14:1(9Z)/15:1(9Z))
DG(14:1(9Z)/15:0/0:0) + MG(14:1(9Z)/0:0/0:0) => TG(14:1(9Z)/14:1(9Z)/15:0)
DG(10:0/24:0/0:0) + MG(10:0/0:0/0:0) => TG(10:0/10:0/24:0)
DG(10:0/22:0/0:0) + MG(12:0/0:0/0:0) => TG(10:0/12:0/22:0)
DG(10:0/20:0/0:0) + MG(14:0/0:0/0:0) => TG(10:0/14:0/20:0)
DG(10:0/18:0/0:0) + MG(16:0/0:0/0:0) => TG(10:0/16:0/18:0)
DG(12:0/20:0/0:0) + MG(12:0/0:0/0:0) => TG(12:0/12:0/20:0)
DG(12:0/18:0/0:0) + MG(14:0/0:0/0:0) => TG(12:0/14:0/18:0)
DG(12:0/16:0/0:0) + MG(16:0/0:0/0:0) => TG(12:0/16:0/16:0)
DG(14:0/16:0/0:0) + MG(14:0/0:0/0:0) => TG(14:0/14:0/16:0)
DG(14:0/15:0/0:0) + MG(15:0/0:0/0:0) => TG(14:0/15:0/15:0)
DG(10:0/10:0/0:0) + MG(24:1(15Z)/0:0/0:0) => TG(10:0/10:0/24:1(15Z))
DG(10:0/12:0/0:0) + MG(22:1(13Z)/0:0/0:0) => TG(10:0/12:0/22:1(13Z))
DG(10:0/20:1(13Z)/0:0) + MG(14:0/0:0/0:0) => TG(10:0/14:0/20:1(13Z))
DG(10:0/20:0/0:0) + MG(14:1(9Z)/0:0/0:0) => TG(10:0/14:1(9Z)/20:0)
DG(10:0/18:1(9Z)/0:0) + MG(16:0/0:0/0:0) => TG(10:0/16:0/18:1(9Z))
DG(10:0/18:0/0:0) + MG(16:1(9Z)/0:0/0:0) => TG(10:0/16:1(9Z)/18:0)
DG(12:0/20:1(13Z)/0:0) + MG(12:0/0:0/0:0) => TG(12:0/12:0/20:1(13Z))
DG(12:0/18:1(9Z)/0:0) + MG(14:0/0:0/0:0) => TG(12:0/14:0/18:1(9Z))
DG(12:0/18:0/0:0) + MG(14:1(9Z)/0:0/0:0) => TG(12:0/14:1(9Z)/18:0)
DG(12:0/16:1(9Z)/0:0) + MG(16:0/0:0/0:0) => TG(12:0/16:0/16:1(9Z))
DG(14:0/16:1(9Z)/0:0) + MG(14:0/0:0/0:0) => TG(14:0/14:0/16:1(9Z))
DG(14:0/16:0/0:0) + MG(14:1(9Z)/0:0/0:0) => TG(14:0/14:1(9Z)/16:0)
DG(14:0/15:1(9Z)/0:0) + MG(15:0/0:0/0:0) => TG(14:0/15:0/15:1(9Z))
DG(14:1(9Z)/15:0/0:0) + MG(15:0/0:0/0:0) => TG(14:1(9Z)/15:0/15:0)
DG(10:0/20:1(13Z)/0:0) + MG(14:1(9Z)/0:0/0:0) => TG(10:0/14:1(9Z)/20:1(13Z))
DG(10:0/18:1(9Z)/0:0) + MG(16:1(9Z)/0:0/0:0) => TG(10:0/16:1(9Z)/18:1(9Z))
DG(12:0/18:1(9Z)/0:0) + MG(14:1(9Z)/0:0/0:0) => TG(12:0/14:1(9Z)/18:1(9Z))
DG(12:0/16:1(9Z)/0:0) + MG(16:1(9Z)/0:0/0:0) => TG(12:0/16:1(9Z)/16:1(9Z))
DG(14:0/16:1(9Z)/0:0) + MG(14:1(9Z)/0:0/0:0) => TG(14:0/14:1(9Z)/16:1(9Z))
DG(14:0/15:1(9Z)/0:0) + MG(16:0/0:0/0:0) => TG(14:0/15:1(9Z)/15:1(9Z))
DG(14:1(9Z)/16:0/0:0) + MG(14:1(9Z)/0:0/0:0) => TG(14:1(9Z)/14:1(9Z)/16:0)
DG(14:1(9Z)/15:1(9Z)/0:0) + MG(15:0/0:0/0:0) => TG(14:1(9Z)/15:0/15:1(9Z))
DG(10:0/25:0/0:0) + MG(10:0/0:0/0:0) => TG(10:0/10:0/25:0)
DG(10:0/20:0/0:0) + MG(15:0/0:0/0:0) => TG(10:0/15:0/20:0)
DG(12:0/18:0/0:0) + MG(15:0/0:0/0:0) => TG(12:0/15:0/18:0)
DG(14:0/16:0/0:0) + MG(15:0/0:0/0:0) => TG(14:0/15:0/16:0)
DG(15:0/15:0/0:0) + MG(15:0/0:0/0:0) => TG(15:0/15:0/15:0)
DG(10:0/10:0/0:0) + MG(16:0/0:0/0:0) => TG(10:0/10:0/25:1(15Z))
DG(10:0/23:1(9Z)/0:0) + MG(12:0/0:0/0:0) => TG(10:0/12:0/23:1(9Z))
DG(10:0/20:1(13Z)/0:0) + MG(15:0/0:0/0:0) => TG(10:0/15:0/20:1(13Z))
DG(10:0/15:1(9Z)/0:0) + MG(20:0/0:0/0:0) => TG(10:0/15:1(9Z)/20:0)
DG(12:0/18:1(9Z)/0:0) + MG(15:0/0:0/0:0) => TG(12:0/15:0/18:1(9Z))
DG(12:0/15:1(9Z)/0:0) + MG(18:0/0:0/0:0) => TG(12:0/15:1(9Z)/18:0)
DG(14:0/16:1(9Z)/0:0) + MG(15:0/0:0/0:0) => TG(14:0/15:0/16:1(9Z))
DG(14:0/15:1(9Z)/0:0) + MG(16:0/0:0/0:0) => TG(14:0/15:1(9Z)/16:0)
DG(14:1(9Z)/16:0/0:0) + MG(15:0/0:0/0:0) => TG(14:1(9Z)/15:0/16:0)
DG(15:0/15:1(9Z)/0:0) + MG(15:0/0:0/0:0) => TG(15:0/15:0/15:1(9Z))
DG(10:0/15:1(9Z)/0:0) + MG(16:0/0:0/0:0) => TG(10:0/15:1(9Z)/20:1(13Z))
DG(12:0/15:1(9Z)/0:0) + MG(18:1(9Z)/0:0/0:0) => TG(12:0/15:1(9Z)/18:1(9Z))
DG(14:0/15:1(9Z)/0:0) + MG(16:1(9Z)/0:0/0:0) => TG(14:0/15:1(9Z)/16:1(9Z))
DG(14:1(9Z)/16:1(9Z)/0:0) + MG(15:0/0:0/0:0) => TG(14:1(9Z)/15:0/16:1(9Z))
DG(14:1(9Z)/15:1(9Z)/0:0) + MG(16:0/0:0/0:0) => TG(14:1(9Z)/15:1(9Z)/16:0)
DG(15:0/15:1(9Z)/0:0) + MG(16:0/0:0/0:0) => TG(15:0/15:1(9Z)/15:1(9Z))
DG(14:1(9Z)/15:1(9Z)/0:0) + MG(16:1(9Z)/0:0/0:0) => TG(14:1(9Z)/15:1(9Z)/16:1(9Z))
DG(15:1(9Z)/15:1(9Z)/0:0) + MG(16:0/0:0/0:0) => TG(15:1(9Z)/15:1(9Z)/15:1(9Z))
DG(10:0/26:0/0:0) + MG(10:0/0:0/0:0) => TG(10:0/10:0/26:0)
DG(10:0/24:0/0:0) + MG(12:0/0:0/0:0) => TG(10:0/12:0/24:0)
DG(10:0/22:0/0:0) + MG(14:0/0:0/0:0) => TG(10:0/14:0/22:0)
DG(10:0/20:0/0:0) + MG(16:0/0:0/0:0) => TG(10:0/16:0/20:0)
DG(10:0/18:0/0:0) + MG(18:0/0:0/0:0) => TG(10:0/18:0/18:0)
DG(12:0/22:0/0:0) + MG(12:0/0:0/0:0) => TG(12:0/12:0/22:0)
DG(12:0/20:0/0:0) + MG(14:0/0:0/0:0) => TG(12:0/14:0/20:0)
DG(12:0/18:0/0:0) + MG(16:0/0:0/0:0) => TG(12:0/16:0/18:0)
DG(14:0/18:0/0:0) + MG(14:0/0:0/0:0) => TG(14:0/14:0/18:0)
DG(14:0/16:0/0:0) + MG(16:0/0:0/0:0) => TG(14:0/16:0/16:0)
DG(15:0/16:0/0:0) + MG(15:0/0:0/0:0) => TG(15:0/15:0/16:0)
DG(10:0/10:0/0:0) + MG(16:0/0:0/0:0) => TG(10:0/10:0/26:1(5Z))
DG(10:0/12:0/0:0) + MG(24:1(15Z)/0:0/0:0) => TG(10:0/12:0/24:1(15Z))
DG(10:0/14:0/0:0) + MG(22:1(13Z)/0:0/0:0) => TG(10:0/14:0/22:1(13Z))
DG(10:0/22:0/0:0) + MG(14:1(9Z)/0:0/0:0) => TG(10:0/14:1(9Z)/22:0)
DG(10:0/20:1(13Z)/0:0) + MG(16:0/0:0/0:0) => TG(10:0/16:0/20:1(13Z))
DG(10:0/20:0/0:0) + MG(16:1(9Z)/0:0/0:0) => TG(10:0/16:1(9Z)/20:0)
DG(10:0/18:1(9Z)/0:0) + MG(18:0/0:0/0:0) => TG(10:0/18:0/18:1(9Z))
DG(12:0/12:0/0:0) + MG(22:1(13Z)/0:0/0:0) => TG(12:0/12:0/22:1(13Z))
DG(12:0/20:1(13Z)/0:0) + MG(14:0/0:0/0:0) => TG(12:0/14:0/20:1(13Z))
DG(12:0/20:0/0:0) + MG(14:1(9Z)/0:0/0:0) => TG(12:0/14:1(9Z)/20:0)
DG(12:0/18:1(9Z)/0:0) + MG(16:0/0:0/0:0) => TG(12:0/16:0/18:1(9Z))
DG(12:0/18:0/0:0) + MG(16:1(9Z)/0:0/0:0) => TG(12:0/16:1(9Z)/18:0)
DG(14:0/18:1(9Z)/0:0) + MG(14:0/0:0/0:0) => TG(14:0/14:0/18:1(9Z))
DG(14:0/18:0/0:0) + MG(14:1(9Z)/0:0/0:0) => TG(14:0/14:1(9Z)/18:0)
DG(14:0/16:1(9Z)/0:0) + MG(16:0/0:0/0:0) => TG(14:0/16:0/16:1(9Z))
DG(14:1(9Z)/16:0/0:0) + MG(16:0/0:0/0:0) => TG(14:1(9Z)/16:0/16:0)
DG(15:0/16:1(9Z)/0:0) + MG(15:0/0:0/0:0) => TG(15:0/15:0/16:1(9Z))